Organism: Homo sapiens
Source: HGNC, mainclass

Members (7):
- OTUD7A, OTUD7B, RABGEF1, TNFAIP3, ZFAND3, ZFAND5, ZFAND6

Category: Zinc fingers A20-type